Gamma-glutamyltransferase (ECM38, YLR299W, UniProt Q05902); also called CIK1 suppressor protein 2, Extracellular mutant protein 38, Gamma-glutamyltranspeptidase, Gamma-GT, Gamma-glutamyltransferase heavy chain, Gamma-glutamyltransferase light chain

Organism: Saccharomyces cerevisiae S288C
EC: 3.4.19.13, 2.3.2.2
Location: Vacuole membrane; Single-pass type II membrane protein
General function: Involved in gamma-glutamyltransferase activity
Specific function: Plays a role in the turnover of the vacuolar glutathione and in the supply of growth requirements during nitrogen starvation

Pathways:
Glutathione metabolism (PW002395); Selenocompound metabolism (PW002472); Arachidonic acid metabolism (ec00590); Cyanoamino acid metabolism (ec00460); Glutathione metabolism (ec00480); Selenocompound metabolism (ec00450); Taurine and hypotaurine metabolism (ec00430)

Reactions:
Glutathione + L-Cysteine => L-cysteinylglycine + Gamma-Glutamylcysteine
Glutathione + L-Alanine => L-cysteinylglycine + L-gamma-Glutamyl-L-alanine

Metabolites:
L-Cysteine; L-Alanine; Glutathione; Gamma-Glutamylcysteine; L-Glutamic acid; L-cysteinylglycine; L-gamma-Glutamyl-L-alanine; water

Gene Ontology:
Function: transferase activity, transferring acyl groups; transferase activity, transferring amino-acyl groups; gamma-glutamyltransferase activity; catalytic activity; transferase activity

References:
PMID 9169871, PMID 6102906, PMID 6143552, PMID 6143574, PMID 1674526, PMID 9335584, PMID 9202464, PMID 11672438, PMID 12529169, PMID 14562106, PMID 12868055